Organism: Paraburkholderia phytofirmans (strain DSM 17436 / LMG 22146 / PsJN) (Burkholderia phytofirmans)

Sub-pathway: LL-2,6-diaminopimelate from (S)-tetrahydrodipicolinate (succinylase route)
Step 1 of 3: 2,3,4,5-tetrahydropyridine-2,6-dicarboxylate N-succinyltransferase, gene dapD (Bphyt_2467), UniProt B2T5K6, EC 2.3.1.117
  (S)-2,3,4,5-tetrahydrodipicolinate + succinyl-CoA + H2O = (S)-2-succinylamino-6-oxoheptanedioate + CoA [RHEA:17325]
  Location: Cytoplasm
  Evidence for the pathway: by sequence model
Step 3 of 3: Succinyl-diaminopimelate desuccinylase, gene dapE (Bphyt_2469), UniProt B2T5K8, EC 3.5.1.18
  N-succinyl-(2S,6S)-2,6-diaminopimelate + H2O = (2S,6S)-2,6-diaminopimelate + succinate [RHEA:22608]
  Cofactors: Zn(2+), Co(2+)
  Evidence for the pathway: by sequence model

Sub-pathway: DL-2,6-diaminopimelate from LL-2,6-diaminopimelate
Step 1 of 1: Diaminopimelate epimerase, gene dapF (Bphyt_0349), UniProt B2T1P5, EC 5.1.1.7
  (2S,6S)-2,6-diaminopimelate = meso-2,6-diaminopimelate [RHEA:15393]
  Location: Cytoplasm
  Function: Catalyzes the stereoinversion of LL-2,6-diaminopimelate (L,L-DAP) to meso-diaminopimelate (meso-DAP), a precursor of L-lysine and an essential component of the bacterial peptidoglycan.
  Evidence for the pathway: by sequence model

Pathway: L-lysine biosynthesis via DAP pathway (amino-acid biosynthesis) in Paraburkholderia phytofirmans (strain DSM 17436 / LMG 22146 / PsJN) (Burkholderia phytofirmans).
